NAD salvage pathway IV (from nicotinamide riboside)

Organism: Saccharomyces cerevisiae S288C
Source: YeastPathways SGD 22.5

Identifier: PWY3O-4106
Synonyms: nicotinamide riboside salvage pathway; nicotinamide adenine dinucleotide salvage
Pathway class: NAD Biosynthesis
Part of: superpathway of NAD biosynthesis
Linked pathways: 1-(β-D ribofuranosyl)nicotinamide -> nicotinamide riboside salvage pathway II; NAD+ -> NAD salvage pathway V (PNC V cycle) -> NAD de novo biosynthesis II (from tryptophan)
References: PMID 15137942

Summary:
Nicotinamide adenine dinucleotide (NAD) is an essential cofactor for cellular redox reactions and energy metabolism. NAD also has been shown to be an important substrate in a variety of biological processes, including transcriptional regulation, DNA repair, calcium-dependent signaling pathways, calorie-restriction-mediated life-span extension and age-associated diseases [PMID 12736687, 12648681]. NAD appears to affect these processes by regulating the Sir2p family of NAD-dependent deacetylases (Sirtuins) [PMID 12648681]. 

There are a number of pathways for NAD biosynthesis. In yeast and most other organisms, the two major pathways are de novo synthesis of NAD (the de novo pathway) and regeneration of NAD from its nicotinamide degradation products (the NAD salvage pathway) [PMID 12972620, 12648681]. NAD is synthesized de novo from tryptophan via kynurenine [PMID 12972620]. In this pathway tryptophan is converted to nicotinic acid mononucleotide (NAMN) in 6 enzymatic steps (catalyzed by Bna1-2p, and Bna4-7p) and one non-enzymatic step [PMID 12972620]. At NAMN the de novo pathway converges with the NAD salvage pathway and the last two steps to NAD are shared [PMID 12972620, 12648681]. In the yeast NAD salvage pathway, the vitamin precursors nicotinamide and nicotinic acid are converted to NAMN, the point of convergence with the de novo pathway [PMID 12648681]. The steps from nicotinic acid to NAD were elucidated by Preiss and Handler and are sometimes referred to as the Preiss-Handler pathway [PMID 13416279, 13563526]. Yeast can also import extracellular nicotinic acid into the cell by the permease Tna1p and then convert it into NAD via the Preiss-Handler pathway [PMID 12648681].

There are four additional pathways for synthesizing NAD in yeast: two salvage pathways from the vitamin precursor nicotinamide riboside (NR) and two salvage pathways from nicotinic acid riboside (NaR) [PMID 15137942, 17482543, 17914902]. Three of these salvage pathways converge first with the NAD salvage pathway and then with the de novo pathway, while the fourth, the NR salvage pathway I, is independent of both of these pathways. In the NR salvage pathway I, NR is phosphorylated to nicotinamide mononucleotide by the kinase Nrk1p, and then adenylated to NAD by Nma1p or Nma2p [PMID 15137942]. Bacteria such as Haemophilus influenza that lack the enzymes of the de novo and Preiss-Handler pathway can synthesize NAD from NR and nicotinamide mononucleotide as well [PMID 15137942]. Humans also appear to have this NR salvage pathway [PMID 15137942]. Yeast have a second NR salvage pathway (NR salvage pathway II) that is independent of Nrk1p; in NR salvage pathway II NR is split into a ribosyl product and nicotinamide, which is subsequently converted to NAD via enzymes of the NAD salvage pathway and de novo pathway [PMID 17482543]. The initial steps in the two NaR salvage pathways are similar to those of the NR salvage pathways and are catalyzed by the same enzymes; Nrk1p catalyzes the first step in the NR and NaR salvage pathways I and Urh1p and Pnp1p catalyze the first steps of the NR and NaR salvage pathways II [PMID 17914902].

Reactions in order:
1. 1-(β-D ribofuranosyl)nicotinamide + ATP => H+ + β-nicotinamide D-ribonucleotide + ADP (EC 2.7.1.22; RIBOSYLNICOTINAMIDE-KINASE-RXN)
   enzyme: nicotinamide riboside kinase, encoded by NRK1 (YNL129W); evidence: experimental, PMID 15137942
2. H+ + β-nicotinamide D-ribonucleotide + ATP => NAD+ + diphosphate (EC 2.7.7.1; 2.7.7.1-RXN)
   enzyme: nicotinamide-nucleotide adenylyltransferase, encoded by POF1 (YCL047C)
   enzyme: nicotinamide mononucleotide adenylyltransferase, encoded by NMA2 (YGR010W); evidence: experimental, PMID 11884393
   enzyme: nicotinamide mononucleotide adenylyltransferase, encoded by NMA1 (YLR328W); Km ATP 110 µM, β-nicotinamide D-ribonucleotide 0.00019 µM; evidence: experimental, PMID 10428462

Genes (4): NRK1, POF1, NMA2, NMA1
